L-proline degradation into L-glutamate in Caenorhabditis elegans

Class: Amino-acid degradation

Sub-pathway: L-glutamate from L-proline
Step 1 of 2: Proline dehydrogenase 1, mitochondrial, gene prdh-1, UniProt O45228, EC 1.5.5.2
  L-proline + a quinone = (S)-1-pyrroline-5-carboxylate + a quinol + H(+) [RHEA:23784]
  Cofactors: FAD
  Location: Mitochondrion matrix
  Function: Converts proline to delta-1-pyrroline-5-carboxylate (By similarity). Through proline catabolism, promotes reactive oxygen species (ROS) production and the transcription of skn-1 target genes in response to bacterial infection by P.aeruginosa (PubMed:27974198).
